Nitrate reduction (assimilation): steps and enzymes across species

Class: Nitrogen metabolism. Curated in 92 organisms.

Members:
- Cytochrome c-552 (EC 1.7.2.2), 78 proteins: 6 Fe(III)-[cytochrome c] + NH4(+) + 2 H2O = 6 Fe(II)-[cytochrome c] + nitrite + 8 H(+)
- Ferredoxin--nitrite reductase, chloroplastic (EC 1.7.7.1), 6 proteins: 6 oxidized [2Fe-2S]-[ferredoxin] + NH4(+) + 2 H2O = nitrite + 6 reduced [2Fe-2S]-[ferredoxin] + 8 H(+)
- Nitrite reductase [NAD(P)H] (EC 1.7.1.4), 4 proteins: NH4(+) + 3 NADP(+) + 2 H2O = nitrite + 3 NADPH + 5 H(+); NH4(+) + 3 NAD(+) + 2 H2O = nitrite + 3 NADH + 5 H(+)
- Assimilatory nitrate reductase (EC 1.7.7.2), 2 proteins: nitrite + 2 oxidized [2Fe-2S]-[ferredoxin] + H2O = nitrate + 2 reduced [2Fe-2S]-[ferredoxin] + 2 H(+)
- Nitrate reductase [NADPH] (EC 1.7.1.3), 2 proteins: nitrite + NADP(+) + H2O = nitrate + NADPH + H(+)
- Nitrate reductase (EC 1.7.5.1), 1 protein: nitrate + a quinol = a quinone + nitrite + H2O
- Assimilatory ferredoxin-dependent nitrite reductase (EC 1.7.7.1), 1 protein: 6 oxidized [2Fe-2S]-[ferredoxin] + NH4(+) + 2 H2O = nitrite + 6 reduced [2Fe-2S]-[ferredoxin] + 8 H(+)
- Nitrite reductase (NADH) large subunit (EC 1.7.1.15), 1 protein: NH4(+) + 3 NAD(+) + 2 H2O = nitrite + 3 NADH + 5 H(+)
- Nitrite reductase [NAD(P)H] large subunit (EC 1.7.1.4), 1 protein: NH4(+) + 3 NADP(+) + 2 H2O = nitrite + 3 NADPH + 5 H(+); NH4(+) + 3 NAD(+) + 2 H2O = nitrite + 3 NADH + 5 H(+)
